Text mining of the figure suggests these Homo sapiens genes: FAS, BAX, NOTCH1, IDE, MTOR

Caption: DHM induces apoptosis in tumour cells and induces the associated signalling pathway. The numbers in the figure indicate the following: (1) DHM upregulates p53, activates Bax and Bak, and inhibits Bcl-2 expression, thereby activating Caspase-3 and ultimately leading to tumour cell apoptosis. (2) DHM regulates tumour cell apoptosis via the NF-κB signalling pathway. (3) DHM induces ER stress to regulate tumour cell apoptosis. (4) DHM downregulates the expression of Notch1 to promote tumour cell apoptosis. (5) DHM inhibits the activation of Akt and inhibits the formation of mTOR complexes to promote tumour cell apoptosis. DHM, dihydromyricetin; ER, endoplasmic reticulum
Paper: Multiple molecular and cellular mechanisms of the antitumour effect of dihydromyricetin (Review). Tian Xia, et al. Biomed Rep. 2024 May;20(5). PMC11019658, F2
Pathway figure: DHM induces apoptosis in tumour cells and induces the associated signalling pathway
